Curated chemical-gene interactions, Comparative Toxicogenomics Database
Organism: Oncorhynchus mykiss

Interactions in context:
- the compound inhibits the reaction [beta-Naphthoflavone results in increased expression of CYP1A1 protein] (PMID 17627897)

Compound: geldanamycin (MeSH C001277)
